Reaction: ABZ-SAVLQ (MNXM1137574) + SGFRKMAFPSGK(DNP)-NH2 (MNXM1137590) = ABZ-SAVLQSGFRKMAFPSGK(DNP)-NH2 (MNXM1137591) + H2O (WATER)
Not balanced or not checked.
Compounds:
- ABZ-SAVLQ (MNXM1137574; sabiorkM:32432)
- SGFRKMAFPSGK(DNP)-NH2 (MNXM1137590; sabiorkM:32448)
- ABZ-SAVLQSGFRKMAFPSGK(DNP)-NH2 (MNXM1137591; sabiorkM:32449)
- H2O (WATER; mnx:WATER), H2O, charge 0, SMILES [H]O[H]

The same reaction in each source database:
- SABIO-RK: H2O + ABZ-SAVLQSGFRKMAFPSGK(DNP)-NH2 = ABZ-SAVLQ + SGFRKMAFPSGK(DNP)-NH2

Names: SARS coronavirus main proteinase
EC numbers: 3.4.22.69 (SARS coronavirus main proteinase)
Source identifiers: SABIO-RK 15946
MetaNetX MNXR195306
